ARTN-GFRA3 complex
Homo sapiens, CORUM

Complex formation of one ARTN homodimer with two GFRalpha3 receptor proteins is the initiating step in the formation of a ternary signaling complex containing the shared RET receptor (CORUM: 6953).

Functions: nervous system development; glial cell-derived neurotrophic factor receptor activity; signaling receptor activity
Cell line: in vitro assay with human proteins
Purification: x-ray crystallography; comigration in gel electrophoresis
Reference: PMID 16765900

Subunits (2):
- ARTN (artemin): Artemin
- GFRA3 (GDNF family receptor alpha 3): GDNF family receptor alpha-3
